Reaction: NADH + (2E)-geranial = hotrienol + NAD(+)
Not balanced or not checked.
Compounds:
- NADH (MNXM10; chebi:57945), C21H27N7O14P2, charge -2, SMILES NC(=O)C1=CN([C@@H]2O[C@H](COP(=O)([O-])OP(=O)([O-])OC[C@H]3O[C@@H](N4C=NC5=C4N=CN=C5N)[C@H](O)[C@@H]3O)[C@@H](O)[C@H]2O)C=CC1
- (2E)-geranial (MNXM1368412; chebi:16980), C10H16O, charge 0, SMILES CC(C)=CCC/C(C)=C/C=O
- hotrienol (MNXM56668; chebi:177384), C10H16O, charge 0, SMILES C=CC(C)(O)C/C=C/C(=C)C
- NAD(+) (MNXM8; chebi:57540), C21H26N7O14P2, charge -1, SMILES NC(=O)C1=CC=C[N+]([C@@H]2O[C@H](COP(=O)([O-])OP(=O)([O-])OC[C@H]3O[C@@H](N4C=NC5=C4N=CN=C5N)[C@H](O)[C@@H]3O)[C@@H](O)[C@H]2O)=C1

The same reaction in each source database:
- ModelSEED: NAD + H+ + hotrienol = NADH + Geranial

Names: alcohol dehydrogenase [NAD(P)+]; ALCOHOL-DEHYDROGENASE-NADP+-RXN.c.metaexp.CPD-7983_GERANIAL_NAD_NADH; alcohol dehydrogenase [NAD(P)]; alcohol:NAD(P)+ oxidoreductase; aldehyde reductase (NADPH/NADH); retinal reductase; alcohol dehydrogenase [NAD(P)(+)]
EC numbers: 1.1.1.71 (alcohol dehydrogenase [NAD(P)(+)])
Source identifiers: ModelSEED rxn36179
MetaNetX MNXR181505
